Drug group: Dilazep
KEGG drug group DG00237

Members
  D07843  Dilazep (INN)
  D02631  Dilazep dihydrochloride hydrate (JP19)  <JP>

Comment
  ATC code: C01DX10
